Pathway figure: Targeting SLC1A5 and SLC3A2/SLC7A5 as a Potential Strategy to Strengthen Anti-Tumor Immunity in the Tumor Microenvironment
Paper: Targeting SLC1A5 and SLC3A2/SLC7A5 as a Potential Strategy to Strengthen Anti-Tumor Immunity in the Tumor Microenvironment. Marianna Nachef, et al. Front Immunol. 2021;12:624324. PMC8089370, F1
Possible Homo sapiens genes, matched automatically to the figure's text: SLC7A5, SLC3A2, ATF4, SLC1A5, YAP1, TUB, YBX3, YKT6, LLGL2

Caption: (A) Positive and (B) negative molecular regulations of SLC1A5, SLC3A2, and SLC7A5. SLC3A2, a type II membrane protein, dimerizes with the nutrient transporter SLC7A5 to allow their localization to the plasma membrane. SLC1A5, the sodium dependent antiporter exchanges neutral amino acids (NAA) such as threonine, asparagine or serine for glutamine and the SLC3A2/SLC7A5 heterodimer exchanges glutamine for essential amino acids (EAAs), most importantly L-leucine. While the mTOR signaling pathway regulates the expression of SLC1A5, SLC3A2, and SLC7A5, these proteins can activate mTOR in a feed-forward mechanism through the influx of essential amino acids (EAAs), especially leucine. (1) mTORC1 regulates the translation and stability of the mRNA encoding the transcription factor ATF4, which in turn controls the transcription of SLC1A5, SLC3A2, and SLC7A5. (2) mTORC1 and the influx of EAAs regulate the expression of the transcription factor c-Myc, which binds the promoters of SLC1A5 and SLC7A5 genes and upregulates their expression. (3) HIF-2α, a transcription factor that is activated in response to hypoxic conditions, binds to the promoter of SLC1A5 and SLC7A5 and activates their transcription. (4) YAP1 and TAZ bind to the promoter of SLC7A5 and activate its transcription. (5) The DNA- and RNA-binding protein YBX3 enhances the stability of SLC7A5 and SLC3A2 transcripts by binding directly to their 3’ UTRs and prevents their degradation. (6) Under nutrient stress, LLGL2 forms a trimeric complex with SLC7A5 and a regulator of membrane fusion, YKT6, allowing for the surface localization of SLC7A5 and thereby promoting cellular proliferation. (7) MARCH1 and MARCH8 ubiquitin ligases lead to the direct ubiquitination of SLC3A2 and its degradation by endosomes and lysosomes.
